Causal activity model. Organism: Homo sapiens.

1. serotonin-gated monoatomic cation channel activity, enabled by HTR3D [direct assay: PMID 17392525]
   occurs in: plasma membrane [PMID 17392525]
   part of: serotonin-gated cation-selective signaling pathway [PMID 17392525]
   small-molecule activator (+): serotonin(1+)

Gene products: HTR3D

Model: HTR3D is a serotonin-activated cation-selective channel (Human).